hsa-miR-22-3p
Homo sapiens, miRTarBase

Content: experimentally tested microRNA to target interactions; genes are those of the organism named

Repressed targets with strong evidence (72):
- PPM1K (protein phosphatase, Mg2+/Mn2+ dependent 1K): Luciferase reporter assay, qRT-PCR, Western blot; PMID 26592513
- HDAC4 (histone deacetylase 4): Luciferase reporter assay, qRT-PCR, Western blot (site UGCACGCCAAACUCGGCAGCUU); Luciferase reporter assay; PMID 20842113, 23349832
- IRF5 (interferon regulatory factor 5): Luciferase reporter assay, qRT-PCR, Western blot; PMID 23303785
- HDAC6 (histone deacetylase 6): Luciferase reporter assay, qRT-PCR, Western blot (site CAGAAGGAAAGGGGGGGCAGCUC); Luciferase reporter assay, Western blot (site CCAGAAGGAAAGGGGGGCAGCUC , CCAGAAGGAAAGGGGGAGACGUC ); Luciferase reporter assay, qRT-PCR, Western blot; PMID 22375943, 28195408, 32985730
- BSG (basigin (Ok blood group)): Luciferase reporter assay; Immunohistochemistry, Luciferase reporter assay, qRT-PCR, Western blot (site GUCUGUGCAUCCGGGGGCAGCUC, GUCUGUGCAUCCGGGGCCGGAUC); PMID 24906624, 28184176
- MALAT1 (metastasis associated lung adenocarcinoma transcript 1): Flow, Gluc reporter assay, GUS reporter assay, HITS-CLIP, Immunoblot, Immunocytochemistry, Immunofluorescence, Immunohistochemistry, Immunoprecipitaion, Luciferase reporter assay, qRT-PCR, Western blot, RNA immunoprecipitation assay (RIP) (site CAGCAGGCAGCT, CAGCACCGTCG); Flow, Gluc reporter assay, GUS reporter assay, HITS-CLIP, Immunoblot, Immunocytochemistry, Immunofluorescence, Immunohistochemistry, Immunoprecipitaion, westernblotting (site aucuggagCAGaaaaCAGCaGGCAGCUg); PMID 26364720, 33312345
- EEF2K (eukaryotic elongation factor 2 kinase): Luciferase reporter assay, Western blotting, Microarray, Immunohistochemistry (IHC), qRT-PCR; PMID 33614241
- MAPK14 (mitogen-activated protein kinase 14): Luciferase reporter assay, qRT-PCR, Western blotting; PMID 33986857
- TACC1 (transforming acidic coiled-coil containing protein 1): Chromatin immunoprecipitation, FACS, Immunohistochemistry, Luciferase reporter assay, Microarray, Next Generation Sequencing (NGS), Northern blot, qRT-PCR, Western blot; PMID 27569217
- MTA1 (metastasis associated 1): Immunofluorescence, Immunohistochemistry, Luciferase reporter assay, qRT-PCR; PMID 28231399
- TIAM1 (TIAM Rac1 associated GEF 1): Luciferase reporter assay, Western blot; PMID 23440286
- LGALS9 (galectin 9): Flow, Luciferase reporter assay, qRT-PCR, Western blot (site 5'CCUGGAACGGAGAAGGCAGCUG3'); PMID 26239725
- BMP7 (bone morphogenetic protein 7): Luciferase reporter assay, qRT-PCR, Western blot (site TTTTTCAGATGGCAGCTT); Luciferase reporter assay (site AGGGUUCCAGN11UGCAGGCAGCUG); PMID 19011694, 24163368
- MECOM (MDS1 and EVI1 complex locus): 5RACE, ChIP, Co-immunoprecipitation, Luciferase reporter assay, Northern blot, Western blot; PMID 27617961
- CDKN1A (cyclin dependent kinase inhibitor 1A): Luciferase reporter assay, qRT-PCR, Western blot (site ccuaguucuaccucaggcagcuc); PMID 23582783
- HIF1A (hypoxia inducible factor 1 subunit alpha): Immunofluorescence, qRT-PCR, Western blot; PMID 24496460
- SNAI1 (snail family transcriptional repressor 1): Luciferase reporter assay, Microarray, qRT-PCR, Western blot (site 5'GAUGCCCCGAGCCCAGGCAGCUA3', 5'GAUGCCCCGAGCCCAGGTCAGUA3'); PMID 26610210
- TCEAL1 (transcription elongation factor A like 1): Immunoblot, Luciferase reporter assay, qRT-PCR (site GGGCACCCTAGTTCTACCTCAGGCAGCTCAAGCAGCGACC, GGGCACCCTAGTTCTACCTCAGGGATATCAAGCAGCGACC); Immunoblot, Luciferase reporter assay, qRT-PCR, Other; PMID 21565979, 19135902
- MAOA (monoamine oxidase A): Luciferase reporter assay, Microarray; PMID 21168126
- BMPR1B (bone morphogenetic protein receptor type 1B): Luciferase reporter assay (site UGGGUGUGGUAGGCAGCU); PMID 24163368
- UBR5 (ubiquitin protein ligase E3 component n-recognin 5): qRT-PCR, Western blot; PMID 27124677
- RCOR1 (REST corepressor 1): Luciferase reporter assay; PMID 23349832
- TET2 (tet methylcytosine dioxygenase 2): Luciferase reporter assay, qRT-PCR (site AGCAGGUCCUAAUGUGGC ); Flow, Immunofluorescence, Immunohistochemistry, In situ hybridization, Luciferase reporter assay, qRT-PCR, Western blot (site GCAGGUCCUAAUGUGGCAGCUA, GCUGGUCCUGAUGUGGCAGCUA); PMID 23830207, 23827711
- H19 (H19 imprinted maternally expressed transcript): Luciferase reporter assay, Immunoprecipitaion (IP), qRT-PCR; PMID 31755219
- BMP6 (bone morphogenetic protein 6): Luciferase reporter assay (site CAGGUUCCAUUCCCAGAAGGGCAGCU); PMID 24163368
- HTR2C (5-hydroxytryptamine receptor 2C): Luciferase reporter assay, Microarray; PMID 21168126
- BTG1 (BTG anti-proliferation factor 1): Luciferase reporter assay (site CUUUUCGGCAGCUU, GAAAAGCCGTCGUU); PMID 25449431
- PTMS (parathymosin): Luciferase reporter assay, Microarray, Northern blot, qRT-PCR, Western blot (site CCAGCCCCCCUUCUCCUGGCUCCCUGCUC); PMID 22493679
- PPARA (peroxisome proliferator activated receptor alpha): Western blot; Luciferase reporter assay, qRT-PCR, Western blot (site TTCTTCAAATGGCAGTTT); Western blot, Luciferase reporter assay, qRT-PCR, Other; PMID 18347104, 19011694, 21565979
- NTRK2 (neurotrophic receptor tyrosine kinase 2): Luciferase reporter assay, qRT-PCR, Western blot; PMID 27662840
- CCNA2 (cyclin A2): Luciferase reporter assay; PMID 25596928
- LGALS1 (galectin 1): Immunofluorescence, qRT-PCR, Western blot; PMID 24496460
- BDNF (brain derived neurotrophic factor): Luciferase reporter assay, Microarray; PMID 21168126
- CCN1 (cellular communication network factor 1): Luciferase reporter assay, qRT-PCR, Western blot; PMID 24449575
- AKT1 (AKT serine/threonine kinase 1): Luciferase reporter assay, Western blot; PMID 26364720
- SIRT1 (sirtuin 1): Luciferase reporter assay (site uuuuuccaaaacuuguggcagcua, uuuuccaaaacuuguauacauga); Luciferase reporter assay, qRT-PCR, Western blot; Luciferase reporter assay, westernblotting, qrt-pcr, microarray; Luciferase reporter assay, westernblotting, qrt-pcr, microarray (site AUUUUCCAAAACUGUGG); PMID 26912776, 26662303, 31612074, 31503007
- ACLY (ATP citrate lyase): Luciferase reporter assay, qRT-PCR, Western blot; PMID 27317765
- CD151 (CD151 molecule (Raph blood group)): Luciferase reporter assay, qRT-PCR, Western blot (site ACCUCAGAGGCAGCUU, ACCUCAGAGCGACGUU); PMID 24495805
- PTEN (phosphatase and tensin homolog): Luciferase reporter assay (site TTGGTGCTAGAAAAGGCAGCTA, TTGGTGCTAGAAAAGCCTGGTA); Luciferase reporter assay; PMID 20388916, 26544868, 33168819
- SP1 (Sp1 transcription factor): Luciferase reporter assay; Reporter assay; Luciferase reporter assay, qRT-PCR, Western blot (site CUACACACACCAGUGGCAGCUG); PMID 23529765, 21502362, 27904693
- RGS2 (regulator of G protein signaling 2): Luciferase reporter assay, Microarray; Luciferase reporter assay; PMID 21168126, 23349832
- PLK1 (polo like kinase 1): Microarray, qRT-PCR, Western blot; PMID 25970317
- CXCR2 (C-X-C motif chemokine receptor 2): Flow, Gluc reporter assay, GUS reporter assay, HITS-CLIP, Immunoblot, Immunocytochemistry, Immunofluorescence, Immunohistochemistry, Immunoprecipitaion, Luciferase reporter assay, qRT-PCR, Western blot, RNA immunoprecipitation assay (RIP),  (site GGCAGCT, CCGAGCT); PMID 26364720
- NET1 (neuroepithelial cell transforming 1): Luciferase reporter assay, qRT-PCR, Western blot; PMID 25041463
- NCOA1 (nuclear receptor coactivator 1): Luciferase reporter assay, Western blot (site UGUCAAGAAGUUGACCGUCGAA); qRT-PCR, Western blot; PMID 21798241, 26244872
- ARPC5 (actin related protein 2/3 complex subunit 5): Immunohistochemistry, Luciferase reporter assay, qRT-PCR, Western blot, EMSA, Microarray; PMID 22447776
- TFRC (transferrin receptor): Luciferase reporter assay, Northern blot, flow (site CUAGAUGUCUUUAGGCAGCAGC, CUAGAUGUCUUUAGGCAGCA); PMID 19135902
- NEAT1 (nuclear paraspeckle assembly transcript 1): Luciferase reporter assay, Western blotting, qRT-PCR; PMID 32826883
- MMP14 (matrix metallopeptidase 14): Luciferase reporter assay, Microarray, qRT-PCR, Western blot (site 5'CCUUGCCCAAACUCAGGCAGCUG3', 5'CCUUGCCCAAACUCAGGTTCAUG3'); PMID 26610210
- RAB5B (RAB5B, member RAS oncogene family): Chromatin immunoprecipitation, FACS, Immunohistochemistry, Luciferase reporter assay, Microarray, Next Generation Sequencing (NGS), Northern blot, qRT-PCR, Western blot (site CAGCAACAAACACCAGGCAGCTG, GATAAAACTACCAGTGGCAGCTA); PMID 27569217
- MECP2 (methyl-CpG binding protein 2): Luciferase reporter assay, Immunoprecipitaion (IP), Immunofluorescence, Flow cytometry; PMID 33168819
- MTDH (metadherin): Luciferase reporter assay, qRT-PCR, Western blot; PMID 25323629
- ERBB3 (erb-b2 receptor tyrosine kinase 3): Luciferase reporter assay, qRT-PCR, Western blot (site CAGGGAGCATTTAATGGCAGCTAGTGCCTT); PMID 22484852
- MYCBP (MYC binding protein): Immunoblot, Luciferase reporter assay, qRT-PCR (site UGUAUAUUCCCUAUAGGCAGCUG, UGUAUAUUCCCUAUAGGAGATCG); PMID 20562918
- ERBB2 (erb-b2 receptor tyrosine kinase 2): Luciferase reporter assay; PMID 26544868
- WNT1 (Wnt family member 1): Immunohistochemistry, Luciferase reporter assay, Microarray, qRT-PCR, Western blot (site GUUACAGGGCAAAAGGGCAGCUG, GUUACAGGGCAAAAGAAGCACUG); PMID 23851184
- HMGB1 (high mobility group box 1): Luciferase reporter assay, qRT-PCR, Western blot; PMID 23303785
- SLC2A1 (solute carrier family 2 member 1): qRT-PCR, Luciferase reporter assay, In situ hybridization, Western blot (site GGCAGCU); PMID 25304371
- CREB1 (cAMP responsive element binding protein 1): Immunohistochemistry (IHC), Luciferase reporter assay, Microarray, qRT-PCR, Western blotting (site UGGUUUGUAUGCUUUGUCUGUGGCAGCUAUAACA); PMID 32300145
- CDH5 (cadherin 5): Luciferase reporter assay, qRT-PCR, Western blotting; PMID 33274193
- ESR1 (estrogen receptor 1): Western blot; Luciferase reporter assay, Immunoblot, qRT-PCR (site GCCCUGCCACAGGCUGCAGCUA, AGGAAAAUUAUUCAGGGCAGCUA); PMID 18347104, 19414598
- MTHFR (methylenetetrahydrofolate reductase): Immunoblot, Luciferase reporter assay, qRT-PCR, Western blot (site GGCAGCU); Luciferase reporter assay, Immunoprecipitaion (IP), Immunofluorescence, Flow cytometry; Luciferase reporter assay, Western blotting (site CCCCCACCUGACAAUGGCAGCUA); PMID 28045918, 33168819, 37799388
- TCF7 (transcription factor 7): , Luciferase reporter assay, qRT-PCR, Western blot (site GGGCAGCU); PMID 26193896
- AKT2 (AKT serine/threonine kinase 2): Luciferase reporter assay, Western blotting, qRT-PCR, Flow cytometry; PMID 31802908
- CSF1R (colony stimulating factor 1 receptor): Luciferase reporter assay, qRT-PCR; PMID 24198819
- SFRP2 (secreted frizzled related protein 2): Immunofluorescence, Luciferase reporter assay, qRT-PCR, Western blotting (site UCCAGUCUCAGCCUGGGCAGCUU); PMID 31891366
- ZFP91 (ZFP91 zinc finger protein, atypical E3 ubiquitin ligase): Immunoprecipitaion (IP), Luciferase reporter assay, qRT-PCR, Western blotting (site UAAUCUCUGGAGGCUGGCAGCUU); PMID 32104001
- MYC (MYC proto-oncogene, bHLH transcription factor): Luciferase reporter assay, qRT-PCR, Western blotting (site TCTCGGTGTGGAGGGCAGCTGTTCCGCC); PMID 33111613
- PHF8 (PHD finger protein 8): Luciferase reporter assay, qRT-PCR, Western blotting (site cuuGAUCUUUCAAAGGCAGCUa); PMID 33111613
- MTHFD2 (methylenetetrahydrofolate dehydrogenase (NADP+ dependent) 2, methenyltetrahydrofolate cyclohydrolase): Luciferase reporter assay, Western blotting (site CUUGAUAAUCAUUUGGGCAGCUU); PMID 37799388
- KDM3A (lysine demethylase 3A): Luciferase reporter assay, qRT-PCR, Western blotting; PMID 31755219
- NLRP3 (NLR family pyrin domain containing 3): Luciferase reporter assay, Western blotting, qRT-PCR, ELISA; PMID 33650318

Tested and not found to be a functional target (1):
- ACVR1C (activin A receptor type 1C): Luciferase reporter assay, Western blot, Reporter assay;Western blot; PMID 21224400

Weak evidence from CLASH, PMID 23622248 (24):
ALMS1, BUB1B, CLPTM1L, DNHD1, ELP5, FKBP5, FUBP1, GLIS2, HSPA1B, KCTD12, LBP, MYO6, NUP214, PEX5, RBM39, RPL24, RPL35A, RPS2, RPS4X, RPSA, SFXN1, SPG11, STX4, VAPB

Weak evidence from HITS-CLIP, PMID 19536157 (7):
- INSIG1 (insulin induced gene 1)
- LRRC20 (leucine rich repeat containing 20)
- TTC33 (tetratricopeptide repeat domain 33)
- HNRNPA3 (heterogeneous nuclear ribonucleoprotein A3)
- VASN (vasorin)
- IFT54 (intraflagellar transport 54)
- EFR3B (EFR3 homolog B)

Weak evidence from HITS-CLIP, PMID 23313552 (6):
CAMK2N1, CHD9, DCAF16, RAP2B, RCC2, SCD

Weak evidence from HITS-CLIP, PMID 23706177 (1):
TMEM120B

Weak evidence from HITS-CLIP, PMID 23824327 (6):
C1orf87, CYCS, GINS2, LONP2, PIGP, TMEM178B

Weak evidence from PAR-CLIP, PMID 20371350 (5):
BTN3A3, IFT140, RBL1, SRPK1, ZNF662

Weak evidence from PAR-CLIP, PMID 21572407 (2):
- VSNL1 (visinin like 1)
- PDIK1L (PDLIM1 interacting kinase 1 like)

Weak evidence from PAR-CLIP, PMID 22012620 (4):
DDX6, RAB44, TNFRSF10D, WWC1

Weak evidence from PAR-CLIP, PMID 22100165 (1):
- ZNF646 (zinc finger protein 646)

Weak evidence from PAR-CLIP, PMID 22291592 (1):
PRELID2

Weak evidence from PAR-CLIP, PMID 23446348 (3):
- CTC1 (CST telomere replication complex component 1)
- C15orf40 (chromosome 15 open reading frame 40)
- SERBP1 (SERPINE1 mRNA binding protein 1)

Weak evidence from PAR-CLIP, PMID 23592263 (7):
- BRWD3 (bromodomain and WD repeat domain containing 3)
- DDIT4 (DNA damage inducible transcript 4)
- KCTD10 (potassium channel tetramerization domain containing 10)
- MAX (MYC associated transcriptional regulator X)
- TPD52L2 (TPD52 like 2)
- ZMAT5 (zinc finger matrin-type 5)
- ZNF460 (zinc finger protein 460)

Weak evidence from PAR-CLIP, PMID 24398324 (3):
RMND5A, TMED4, YWHAZ

Weak evidence from PAR-CLIP, PMID 26701625 (6):
FOXK1, GRB2, IBA57, PHACTR4, SLC7A5, TMEM201

Weak evidence from PAR-CLIP, PMID 27292025 (3):
- ZNF431 (zinc finger protein 431)
- ARHGEF26 (Rho guanine nucleotide exchange factor 26)
- DAD1 (defender against cell death 1)

Weak evidence from Sequencing, PAR-CLIP, PMID 20371350 (1):
- H3-3B (H3.3 histone B)

Weak evidence from Sequencing, PMID 20371350 (25):
ARID5B, BTF3, C5orf24, CCNT2, CDK6, CSNK2A1, E2F2, EDC3, FOXP1, FRAT2, LEMD3, LIN7C, LRRC1, MIS18BP1, MTCL2, NR3C1, PDHA1, PIK3C2A, PRKACA, RBSN, SRSF7, TBC1D12, TBX3, TSC22D4, ZNF217
